# PhnR regulon

Organism: Vibrio salmonicida LFI1238
Source: RegPrecise 3
Regulator type: Transcription factor
Regulation mode: repressor
Size: 11 genes in 4 operons
Method: comparative genomics reconstruction; positions are relative to the first gene's start codon

Regulated operons:
- phnS2-PF01663-phnU2-phnV2-phnT2-COG0560. Site: TTATTGATGTAGTCCAAAAG at -31 (score 4.7). Genes: phnS2 (VSAL_II1027): 2-aminoethylphosphonate ABC transporter, periplasmic binding component (TC 3.A.1.9.1); PF01663 (VSAL_II1028): type I phosphodiesterase; phnU2 (VSAL_II1029): 2-aminoethylphosphonate ABC transporter, permease protein I (TC 3.A.1.9.1); phnV2 (VSAL_II1030): 2-aminoethylphosphonate ABC transporter, permease protein II (TC 3.A.1.9.1); phnT2 (VSAL_II1031): 2-aminoethylphosphonate ABC transporter, ATP-binding protein (TC 3.A.1.9.1); COG0560 (VSAL_II1032): Phosphoserine phosphatase (EC 3.1.3.3).
- phnT. Site: TATTTGGAGTATACCAAATG at -31 (score 5.4). Genes: phnT (VSAL_II0810): 2-aminoethylphosphonate ABC transporter, ATP-binding protein (TC 3.A.1.9.1).
- phnS. Sites: ATTTTGGTATATATCAGTTT at -172 (score 5.6); TTAATGGTACATACCAATTT at 15 (score 5.4). Genes: phnS (VSAL_II0811): 2-aminoethylphosphonate ABC transporter, periplasmic binding component (TC 3.A.1.9.1).
- phnW-COG0160-phnX. Sites: AAATTGGTATGTACCATTAA at -205 (score 5.4); AAACTGATATATACCAAAAT at -18 (score 5.6). Genes: phnW (VSAL_II0812): 2-aminoethylphosphonate:pyruvate aminotransferase (EC 2.6.1.37); COG0160 (VSAL_II0813): 4-aminobutyrate aminotransferase and related aminotransferases; phnX (VSAL_II0814): 2-phosphonoacetaldehyde hydrolase (EC 3.11.1.1).

Biological process: Phosphonate utilization; 2-aminoethylphosphonate utilization
Regulator family: GntR/Others
Regulator locus tag: VSAL_I2059
Regulog: PhnR - Vibrionales
